One subsystem of Ankrah2021 - Genome scale metabolic model of Drosophila gut microbe Acetobacter pomorum (BioModels MODEL2002040003), a genome-scale metabolic model of Acetobacter pomorum: 1 reaction and 2 genes.

- arsenate + 2 Reduced glutathione -> arsenite + Oxidized glutathione + H2O in the cytoplasm. Arsenate reductase (EC 1.20.4.1), encoded by ApDm4_1807 and ApDm4_0125.

Subsystem: Inorganic Ion  Metabolism